alpha-D-glucosaminyl-[heparan sulfate](n) (cpd43509) in ModelSEED biochemistry

Formed in:
- H2O + N-acetyl-alpha-D-glucosaminyl-[heparan sulfate](n) <=> Acetate + alpha-D-glucosaminyl-[heparan sulfate](n) (rxn56953)
Consumed in:
- Acetyl-CoA + alpha-D-glucosaminyl-[heparan sulfate](n) <=> CoA + H+ + N-acetyl-alpha-D-glucosaminyl-[heparan sulfate](n) (rxn48955)
- 3-phosphoadenylylsulfate + alpha-D-glucosaminyl-[heparan sulfate](n) <=> Adenosine 3-5-bisphosphate + H+ + 3-sulfo-alpha-D-glucosaminyl-[heparan sulfate](n) (rxn48989)
- 3-phosphoadenylylsulfate + alpha-D-glucosaminyl-[heparan sulfate](n) <=> Adenosine 3-5-bisphosphate + 2 H+ + N-sulfo-alpha-D-glucosaminyl-[heparan sulfate](n) (rxn49445)
- 3-phosphoadenylylsulfate + alpha-D-glucosaminyl-[heparan sulfate](n) <=> Adenosine 3-5-bisphosphate + H+ + 6-sulfo-alpha-D-glucosaminyl-[heparan sulfate](n) (rxn54129)